Organism: Homo sapiens

Regulation collected from pathway and interaction resources:
- BIRC6+RPS27A complex activates [this gene product] [SIGNOR; PMID 34199813]
- BIRC6+UBA52 complex activates [this gene product] [SIGNOR; PMID 34199813]
- BIRC6+UBB complex activates [this gene product] [SIGNOR; PMID 34199813]
- BIRC6+UBC complex activates [this gene product] [SIGNOR; PMID 34199813]
- RPS27A+UBE2A complex activates [this gene product] [SIGNOR; PMID 34199813]
- RPS27A+UBE2B complex activates [this gene product] [SIGNOR; PMID 34199813]
- RPS27A+UBE2C complex activates [this gene product] [SIGNOR; PMID 34199813]
- RPS27A+UBE2D1 complex activates [this gene product] [SIGNOR; PMID 34199813]
- RPS27A+UBE2D2 complex activates [this gene product] [SIGNOR; PMID 34199813]
- RPS27A+UBE2D3 complex activates [this gene product] [SIGNOR; PMID 34199813]
- RPS27A+UBE2D4 complex activates [this gene product] [SIGNOR; PMID 34199813]
- RPS27A+UBE2E1 complex activates [this gene product] [SIGNOR; PMID 34199813]
- RPS27A+UBE2E2 complex activates [this gene product] [SIGNOR; PMID 34199813]
- RPS27A+UBE2E3 complex activates [this gene product] [SIGNOR; PMID 34199813]
- RPS27A+UBE2G1 complex activates [this gene product] [SIGNOR; PMID 34199813]
- RPS27A+UBE2G2 complex activates [this gene product] [SIGNOR; PMID 34199813]
- RPS27A+UBE2H complex activates [this gene product] [SIGNOR; PMID 34199813]
- RPS27A+UBE2I complex activates [this gene product] [SIGNOR; PMID 34199813]
- RPS27A+UBE2J1 complex activates [this gene product] [SIGNOR; PMID 34199813]
- RPS27A+UBE2J2 complex activates [this gene product] [SIGNOR; PMID 34199813]
- RPS27A+UBE2K complex activates [this gene product] [SIGNOR; PMID 34199813]
- RPS27A+UBE2L3 complex activates [this gene product] [SIGNOR; PMID 34199813]
- RPS27A+UBE2L5 complex activates [this gene product] [SIGNOR; PMID 34199813]
- RPS27A+UBE2L6 complex activates [this gene product] [SIGNOR; PMID 34199813]
- RPS27A+UBE2M complex activates [this gene product] [SIGNOR; PMID 34199813]
- RPS27A+UBE2N complex activates [this gene product] [SIGNOR; PMID 34199813]
- RPS27A+UBE2NL complex activates [this gene product] [SIGNOR; PMID 34199813]
- RPS27A+UBE2Q1 complex activates [this gene product] [SIGNOR; PMID 34199813]
- RPS27A+UBE2Q2 complex activates [this gene product] [SIGNOR; PMID 34199813]
- RPS27A+UBE2R2 complex activates [this gene product] [SIGNOR; PMID 34199813]
- RPS27A+UBE2S complex activates [this gene product] [SIGNOR; PMID 34199813]
- RPS27A+UBE2T complex activates [this gene product] [SIGNOR; PMID 34199813]
- RPS27A+UBE2U complex activates [this gene product] [SIGNOR; PMID 34199813]
- RPS27A+UBE2V1 complex activates [this gene product] [SIGNOR; PMID 34199813]
- RPS27A+UBE2V2 complex activates [this gene product] [SIGNOR; PMID 34199813]
- RPS27A+UBE2W complex activates [this gene product] [SIGNOR; PMID 34199813]
- RPS27A+UBE2Z complex activates [this gene product] [SIGNOR; PMID 34199813]
- UBA52+UBE2A complex activates [this gene product] [SIGNOR; PMID 34199813]
- UBA52+UBE2B complex activates [this gene product] [SIGNOR; PMID 34199813]
- UBA52+UBE2C complex activates [this gene product] [SIGNOR; PMID 34199813]
- UBA52+UBE2D1 complex activates [this gene product] [SIGNOR; PMID 34199813]
- UBA52+UBE2D2 complex activates [this gene product] [SIGNOR; PMID 34199813]
- UBA52+UBE2D3 complex activates [this gene product] [SIGNOR; PMID 34199813]
- UBA52+UBE2D4 complex activates [this gene product] [SIGNOR; PMID 34199813]
- UBA52+UBE2E1 complex activates [this gene product] [SIGNOR; PMID 34199813]
- UBA52+UBE2E2 complex activates [this gene product] [SIGNOR; PMID 34199813]
- UBA52+UBE2E3 complex activates [this gene product] [SIGNOR; PMID 34199813]
- UBA52+UBE2G1 complex activates [this gene product] [SIGNOR; PMID 34199813]
- UBA52+UBE2G2 complex activates [this gene product] [SIGNOR; PMID 34199813]
- UBA52+UBE2H complex activates [this gene product] [SIGNOR; PMID 34199813]
- UBA52+UBE2I complex activates [this gene product] [SIGNOR; PMID 34199813]
- UBA52+UBE2J1 complex activates [this gene product] [SIGNOR; PMID 34199813]
- UBA52+UBE2J2 complex activates [this gene product] [SIGNOR; PMID 34199813]
- UBA52+UBE2K complex activates [this gene product] [SIGNOR; PMID 34199813]
- UBA52+UBE2L3 complex activates [this gene product] [SIGNOR; PMID 34199813]
- UBA52+UBE2L5 complex activates [this gene product] [SIGNOR; PMID 34199813]
- UBA52+UBE2L6 complex activates [this gene product] [SIGNOR; PMID 34199813]
- UBA52+UBE2M complex activates [this gene product] [SIGNOR; PMID 34199813]
- UBA52+UBE2N complex activates [this gene product] [SIGNOR; PMID 34199813]
- UBA52+UBE2NL complex activates [this gene product] [SIGNOR; PMID 34199813]
- UBA52+UBE2Q1 complex activates [this gene product] [SIGNOR; PMID 34199813]
- UBA52+UBE2Q2 complex activates [this gene product] [SIGNOR; PMID 34199813]
- UBA52+UBE2R2 complex activates [this gene product] [SIGNOR; PMID 34199813]
- UBA52+UBE2S complex activates [this gene product] [SIGNOR; PMID 34199813]
- UBA52+UBE2T complex activates [this gene product] [SIGNOR; PMID 34199813]
- UBA52+UBE2U complex activates [this gene product] [SIGNOR; PMID 34199813]
- UBA52+UBE2V1 complex activates [this gene product] [SIGNOR; PMID 34199813]
- UBA52+UBE2V2 complex activates [this gene product] [SIGNOR; PMID 34199813]
- UBA52+UBE2W complex activates [this gene product] [SIGNOR; PMID 34199813]
- UBA52+UBE2Z complex activates [this gene product] [SIGNOR; PMID 34199813]
- UBB+UBE2A complex activates [this gene product] [SIGNOR; PMID 34199813]
- UBB+UBE2B complex activates [this gene product] [SIGNOR; PMID 34199813]
- UBB+UBE2C complex activates [this gene product] [SIGNOR; PMID 34199813]
- UBB+UBE2D1 complex activates [this gene product] [SIGNOR; PMID 34199813]
- UBB+UBE2D2 complex activates [this gene product] [SIGNOR; PMID 34199813]
- UBB+UBE2D3 complex activates [this gene product] [SIGNOR; PMID 34199813]
- UBB+UBE2D4 complex activates [this gene product] [SIGNOR; PMID 34199813]
- UBB+UBE2E1 complex activates [this gene product] [SIGNOR; PMID 34199813]
- UBB+UBE2E2 complex activates [this gene product] [SIGNOR; PMID 34199813]
- UBB+UBE2E3 complex activates [this gene product] [SIGNOR; PMID 34199813]
- UBB+UBE2G1 complex activates [this gene product] [SIGNOR; PMID 34199813]
- UBB+UBE2G2 complex activates [this gene product] [SIGNOR; PMID 34199813]
- UBB+UBE2H complex activates [this gene product] [SIGNOR; PMID 34199813]
- UBB+UBE2I complex activates [this gene product] [SIGNOR; PMID 34199813]
- UBB+UBE2J1 complex activates [this gene product] [SIGNOR; PMID 34199813]
- UBB+UBE2J2 complex activates [this gene product] [SIGNOR; PMID 34199813]
- UBB+UBE2K complex activates [this gene product] [SIGNOR; PMID 34199813]
- UBB+UBE2L3 complex activates [this gene product] [SIGNOR; PMID 34199813]
- UBB+UBE2L5 complex activates [this gene product] [SIGNOR; PMID 34199813]
- UBB+UBE2L6 complex activates [this gene product] [SIGNOR; PMID 34199813]
- UBB+UBE2M complex activates [this gene product] [SIGNOR; PMID 34199813]
- UBB+UBE2N complex activates [this gene product] [SIGNOR; PMID 34199813]
- UBB+UBE2NL complex activates [this gene product] [SIGNOR; PMID 34199813]
- UBB+UBE2Q1 complex activates [this gene product] [SIGNOR; PMID 34199813]
- UBB+UBE2Q2 complex activates [this gene product] [SIGNOR; PMID 34199813]
- UBB+UBE2R2 complex activates [this gene product] [SIGNOR; PMID 34199813]
- UBB+UBE2S complex activates [this gene product] [SIGNOR; PMID 34199813]
- UBB+UBE2T complex activates [this gene product] [SIGNOR; PMID 34199813]
- UBB+UBE2U complex activates [this gene product] [SIGNOR; PMID 34199813]
- UBB+UBE2V1 complex activates [this gene product] [SIGNOR; PMID 34199813]
- UBB+UBE2V2 complex activates [this gene product] [SIGNOR; PMID 34199813]
- UBB+UBE2W complex activates [this gene product] [SIGNOR; PMID 34199813]
- UBB+UBE2Z complex activates [this gene product] [SIGNOR; PMID 34199813]
- UBC+UBE2A complex activates [this gene product] [SIGNOR; PMID 34199813]
- UBC+UBE2B complex activates [this gene product] [SIGNOR; PMID 34199813]
- UBC+UBE2C complex activates [this gene product] [SIGNOR; PMID 34199813]
- UBC+UBE2D1 complex activates [this gene product] [SIGNOR; PMID 34199813]
- UBC+UBE2D2 complex activates [this gene product] [SIGNOR; PMID 34199813]
- UBC+UBE2D3 complex activates [this gene product] [SIGNOR; PMID 34199813]
- UBC+UBE2D4 complex activates [this gene product] [SIGNOR; PMID 34199813]
- UBC+UBE2E1 complex activates [this gene product] [SIGNOR; PMID 34199813]
- UBC+UBE2E2 complex activates [this gene product] [SIGNOR; PMID 34199813]
- UBC+UBE2E3 complex activates [this gene product] [SIGNOR; PMID 34199813]
- UBC+UBE2G1 complex activates [this gene product] [SIGNOR; PMID 34199813]
- UBC+UBE2G2 complex activates [this gene product] [SIGNOR; PMID 34199813]
- UBC+UBE2H complex activates [this gene product] [SIGNOR; PMID 34199813]
- UBC+UBE2I complex activates [this gene product] [SIGNOR; PMID 34199813]
- UBC+UBE2J1 complex activates [this gene product] [SIGNOR; PMID 34199813]
- UBC+UBE2J2 complex activates [this gene product] [SIGNOR; PMID 34199813]
- UBC+UBE2K complex activates [this gene product] [SIGNOR; PMID 34199813]
- UBC+UBE2L3 complex activates [this gene product] [SIGNOR; PMID 34199813]
- UBC+UBE2L5 complex activates [this gene product] [SIGNOR; PMID 34199813]
- UBC+UBE2L6 complex activates [this gene product] [SIGNOR; PMID 34199813]
- UBC+UBE2M complex activates [this gene product] [SIGNOR; PMID 34199813]
- UBC+UBE2N complex activates [this gene product] [SIGNOR; PMID 34199813]
- UBC+UBE2NL complex activates [this gene product] [SIGNOR; PMID 34199813]
- UBC+UBE2Q1 complex activates [this gene product] [SIGNOR; PMID 34199813]
- UBC+UBE2Q2 complex activates [this gene product] [SIGNOR; PMID 34199813]
- UBC+UBE2R2 complex activates [this gene product] [SIGNOR; PMID 34199813]
- UBC+UBE2S complex activates [this gene product] [SIGNOR; PMID 34199813]
- UBC+UBE2T complex activates [this gene product] [SIGNOR; PMID 34199813]
- UBC+UBE2U complex activates [this gene product] [SIGNOR; PMID 34199813]
- UBC+UBE2V1 complex activates [this gene product] [SIGNOR; PMID 34199813]
- UBC+UBE2V2 complex activates [this gene product] [SIGNOR; PMID 34199813]
- UBC+UBE2W complex activates [this gene product] [SIGNOR; PMID 34199813]
- UBC+UBE2Z complex activates [this gene product] [SIGNOR; PMID 34199813]
- AR (Androgen receptor) regulates transcription of [this gene product] [HTRIdb; PMID 20610535]
- Binding partners, no direction known: ERGIC3 [HINT, HuRI, IntAct; PMID 31142615, 32296183]; FATE1 [HuRI, IntAct; PMID 25416956, 32296183]; LDLRAD1 [HuRI, IntAct; PMID 25416956, 31515488, 32296183]

Intercellular roles and location: intracellular, plasma membrane, transmembrane

Target: MARCHF2
Identifier: Q9P0N8
Protein name: E3 ubiquitin-protein ligase MARCHF2